Curated chemical-gene interactions, Comparative Toxicogenomics Database
Organism: Homo sapiens

The compound results in increased activity of protein:
- TACR1 (PMID 31323226)

Interactions in context:
- 3-((3,5-bis(trifluoromethyl)phenyl)methyloxy)-2-phenylpiperidine inhibits the reaction [the compound results in increased activity of TACR1 protein] (PMID 31323226)

Effects on cell and tissue processes:
- 3-((3,5-bis(trifluoromethyl)phenyl)methyloxy)-2-phenylpiperidine inhibits the reaction [[the compound results in increased activity of TACR1 protein] which results in increased positive regulation of phospholipase C-activating G protein-coupled receptor signaling pathway], in CHO Cells (PMID 31323226)
- [the compound results in increased activity of TACR1 protein] which results in increased positive regulation of phospholipase C-activating G protein-coupled receptor signaling pathway, in CHO Cells (PMID 31323226)

Compound: substance P, Sar(9)-Met(O2)(11)- (MeSH C062618)
